SYCN (Homo sapiens): relations recorded in Comparative Toxicogenomics Database

SYCN is affected by benzo[a]pyrene [PMID 27901495]; dioxygen [PMID 24236059]; valproic acid [PMID 29154799].